Pathway figure: Insights into the regulatory role of Plexin D1 signalling in cardiovascular development and diseases
Paper: Insights into the regulatory role of Plexin D1 signalling in cardiovascular development and diseases. Yi‐Fei Zhang, et al. J Cell Mol Med. 2021 May;25(9):4183-4194. PMC8093976, F2
Text mining of the figure suggests these Homo sapiens genes: PLXND1, SEMA3C, NRP1, SEMA3E

Caption: Regulatory roles of PLXND1 in cardiac development. PLXND1 is involved in the angiogenesis of the cardiogenesis; SEMA3C‐PLXND1/NRP1 signalling attracts neural crest cells (NCCs) to the cardiac outflow tract and plays a role in truncus arteriosus septation; SEMA3E‐PLXND1 signalling plays a critical role in ventricular chamber development by modulating extracellular cell matrix (ECM) dynamics and the Notch signalling pathway in ECs
